Reactions and enzymes of one metabolic pathway
1. cob(II)alamin-[cyanocobalamin reductase CblC] + NADP+ + hydrogen cyanide = cyanocob(III)alamin + [cyanocobalamin reductase CblC] + NADPH + H+
   enzyme: cyanocobalamin reductase (EC 1.16.1.6) [Homo sapiens MMACHC; Mus musculus Mmachc]
   note: natural substrates, generic, protein
   ids: MetaCyc 1.6.99.12-RXN
2. cob(II)alamin-[cyanocobalamin reductase CblC] + [cobalamin trafficking protein CblD] = cob(II)alamin-[CblC-CblD complex]
   enzyme: no enzyme assigned
   note: natural substrates, generic, protein
   ids: MetaCyc RXN-19348
3. methylcob(III)alamin-[methionine synthase] + S-adenosyl-L-homocysteine + NADP+ + H+ = S-adenosyl-L-methionine + cob(II)alamin-[methionine synthase] + NADPH
   enzyme: [methionine synthase] reductase (EC 1.16.1.8) [Homo sapiens MTRR; Mus musculus Mtrr]
   note: natural substrates, protein
   ids: MetaCyc 2.1.1.135-RXN
4. cob(II)alamin-[corrinoid adenosyltranferase] + [reduced flavoprotein] = cob(I)alamin-[corrinoid adenosyltranferase] + [oxidized flavoprotein] + H+
   enzyme: no enzyme assigned
   note: natural substrates, generic, protein
   ids: MetaCyc RXN-19334
5. cob(II)alamin-[CblC-CblD complex] + apo-[methionine synthase] + H+ = cob(II)alamin-[methionine synthase] + [cyanocobalamin reductase CblC] + [cobalamin trafficking protein CblD]
   enzyme: no enzyme assigned
   note: natural substrates, generic, protein
   ids: MetaCyc RXN-19363
6. adenosylcob(III)alamin-[corrinoid adenosyltranferase] + apo-methylmalonyl-CoA mutase + H+ = adenosylcobalamin-[methylmalonyl-CoA mutase] + [corrinoid adenosyltransferase]
   enzyme: no enzyme assigned
   note: natural substrates, protein
   ids: MetaCyc RXN-19364
7. cob(II)alamin-[CblC-CblD complex] + [corrinoid adenosyltransferase] = cob(II)alamin-[corrinoid adenosyltranferase] + [cyanocobalamin reductase CblC] + [cobalamin trafficking protein CblD]
   enzyme: no enzyme assigned
   note: natural substrates, generic, protein
   ids: MetaCyc RXN-19349
8. cob(I)alamin-[corrinoid adenosyltranferase] + ATP + H+ = adenosylcob(III)alamin-[corrinoid adenosyltranferase] + triphosphate
   enzyme: no enzyme assigned
   note: natural substrates, protein
   ids: MetaCyc COBALADENOSYLTRANS-RXN
Gene names in square brackets are Swiss-Prot proteins with that EC number.

Pathway: cobalamin salvage (eukaryotic) (MetaCyc pathway; reactions matched in BKMS-react)